CG31915, CG31915 gene product from transcript CG31915-RA (Drosophila melanogaster)
============================================================

Lipid-related gene in the LIPID MAPS Proteome Database (LMP008957). Gene ID 319025. UniProt Q8IPK4.

Synonyms: ['CG6922', 'Dmel\CG31915']
Map Location: 25E5-25E5
EC Number: 2.-.-.-
Similarity: Belongs to the glycosyltransferase 25 family. {ECO:0000305}.
Subcellular Location: Endoplasmic reticulum lumen {ECO:0000255 PROSITE-ProRule:PRU10138}.
KEGG pathways: Lysine degradation; Other types of O-glycan biosynthesis
Reactome pathways: Collagen biosynthesis and modifying enzymes
GO function: transferase activity, transferring glycosyl groups (IEA)
GO process: lipopolysaccharide biosynthetic process (IEA)
GO component: endoplasmic reticulum (IEA)
Domains: Glycosyl transferase, family 25; Nucleotide-diphospho-sugar transferases